Automatic matches of the figure's words to Homo sapiens gene names (unchecked): IL1B, PDE4B, CCL2, CCR2

Caption: Schematic diagram of the mechanisms through which rolipram (ROL) attenuates pain behavior in bone cancer pain. TNFR1, tumor necrosis factor receptor 1.
Paper: The analgesic effect of rolipram is associated with the inhibition of the activation of the spinal astrocytic JNK/CCL2 pathway in bone cancer pain. Chi-Hua Guo, et al. Int J Mol Med. 2016 Nov;38(5):1433-1442. PMC5065302, Figure 6
Pathway figure: Mechanisms through which rolipram (ROL) attenuates pain behavior in bone cancer pain
